BAX (BCL2-associated X protein)
Signalling relations curated in SPIKE. Organism: Homo sapiens.

Member of: BAX fam (family)
Upstream: BAX activates (+) BAX by physical interaction [Gross 1998, PMID 9670005]
Upstream: PMAIP1 activates (+) BAX by physical interaction [Sun 2005, PMID 15705586]
Upstream: BBC3 activates (+) BAX by physical interaction [Cartron 2004, PMID 15574335]
Upstream: BID activates (+) BAX by physical interaction [Cartron 2004, PMID 15574335]
Upstream: MAPK8 activates (+) BAX by phosphorylation [Malhi 2008, PMID 18471544]
Upstream: BCL2L2 inhibits (-) BAX by physical interaction [Zhai 2008, PMID 18178565]
Upstream: BAK1 activates (+) BAX by physical interaction [Sundararajan 2001, PMID 11571294]
Upstream: IL3 inhibits (-) BAX. Extracted automatically from Kegg XML filespath:hsa04210
Upstream: BCL2 inhibits (-) BAX [Huang 1998, PMID 9463381] [Diaz 1997, PMID 9111042] [Oltvai 1993, PMID 8358790]
Upstream: BCL2L1 inhibits (-) BAX by physical interaction [Hammond 2001, PMID 11283018] [Diaz 1997, PMID 9111042] [Zhai 2008, PMID 18178565] [Hsu 1997, PMID 9153240] [Wang 1998, PMID 9742125]
Upstream: FAIM2 inhibits (-) BAX by physical interaction. Possibly indirect?! - Arnon. [Sancho-Martinez 2009, PMID 19221505]
Upstream: GFI1 inhibits (-) BAX by transcription regulation [McGhee 2003, PMID 12874834]
Upstream: NOL3 activates (+) BAX by physical interaction [Nam 2004, PMID 15383280]
Upstream: TP53 activates (+) BAX by transcription regulation [Miyashita 1995, PMID 7834749]
Upstream: HSPD1 inhibits (-) BAX by physical interaction [Lanneau 2008, PMID 18266962]
Upstream: TRIM28 inhibits (-) BAX by transcription regulation [Li 2007, PMID 17942393]
Upstream: XRCC6 inhibits (-) BAX by physical interaction [Sundaresan 2008, PMID 18710944]
Upstream: BCL2L11 activates (+) BAX [Yamaguchi 2002, PMID 12198137] [Letai 2002, PMID 12242151] [Kuwana 2005, PMID 15721256]
Upstream: SH3GLB1 activates (+) BAX by physical interaction [Takahashi 2005, PMID 16227588] [Cuddeback 2001, PMID 11259440]
Downstream: BAX activates (+) BAX by physical interaction [Gross 1998, PMID 9670005]
Downstream: BAX activates (+) VDAC1 by physical interaction [Shi 2003, PMID 12767928] [Shimizu 1999, PMID 10365962]
Downstream: BAX activates (+) ENDOG by indirect [van Loo 2002, PMID 12232790]
Downstream: BAX activates (+) HTRA2 by indirect [van Loo 2002, PMID 12232790]
Downstream: BAX activates (+) AIFM1 by indirect [van Loo 2002, PMID 12232790]
Downstream: BAX activates (+) CYCS by indirect [van Loo 2002, PMID 12232790] [Wei 2001, PMID 11326099]
Downstream: BAX activates (+) APAF1 [schuler m 2001, PMID 11709054]
Downstream: BAX activates (+) DIABLO by indirect [van Loo 2002, PMID 12232790]
Downstream: BAX activates (+) CASP12 by transcription regulation [Cory S 2002, PMID 12209154]
Interacts with: PRKCE (IP) [PMID 17668322]; MOAP1 (IP) [PMID 16713569]; BCL2L11 [PMID 19427863]; SFN [PMID 11574543]; SH3GLB1 (IP) [PMID 16189514]; YWHAQ (IP) [PMID 16713569]; BAK1 (IP) [PMID 15901672, 16189514, 16439990]; VDAC1 (IP) [PMID 9843949, 12767928, 16189514]; SLC25A4 (IP) [PMID 16189514]; BID [PMID 10949027]; BCL2A1 (IP) [PMID 16189514]; BCL2 (Y2H) [PMID 10677502, 17145710]; BCL2L1 (IP) [PMID 9027312, 16189514]; BAX [PMID 1558161, 19062087]; BAX [PMID 1558161, 19062087]